Organism: Brucella abortus (strain 2308)

Sub-pathway: pyridoxal 5'-phosphate from pyridoxamine 5'-phosphate
Step 1 of 1: Pyridoxine/pyridoxamine 5'-phosphate oxidase, gene pdxH (BAB1_0444), UniProt Q2YMD1, EC 1.4.3.5
  pyridoxamine 5'-phosphate + O2 + H2O = pyridoxal 5'-phosphate + H2O2 + NH4(+) [RHEA:15817]
  pyridoxine 5'-phosphate + O2 = pyridoxal 5'-phosphate + H2O2 [RHEA:15149]
  Cofactors: FMN
  Evidence for the pathway: by sequence model

Sub-pathway: pyridoxal 5'-phosphate from pyridoxine 5'-phosphate
Step 1 of 1: Pyridoxine/pyridoxamine 5'-phosphate oxidase, gene pdxH (BAB1_0444), UniProt Q2YMD1, EC 1.4.3.5
  pyridoxamine 5'-phosphate + O2 + H2O = pyridoxal 5'-phosphate + H2O2 + NH4(+) [RHEA:15817]
  pyridoxine 5'-phosphate + O2 = pyridoxal 5'-phosphate + H2O2 [RHEA:15149]
  Cofactors: FMN
  Function: Catalyzes the oxidation of either pyridoxine 5'-phosphate (PNP) or pyridoxamine 5'-phosphate (PMP) into pyridoxal 5'-phosphate (PLP).
  Evidence for the pathway: by sequence model

Pathway: pyridoxal 5'-phosphate salvage (cofactor metabolism) in Brucella abortus (strain 2308).
